Pathway figure: CircNR3C1-Regulated Pathway in RPE CellsRed arrows indicate promotive function and green lines indicate suppressive function
Paper: Circular Noncoding RNA NR3C1 Acts as a miR-382-5p Sponge to Protect RPE Functions via Regulating PTEN/AKT/mTOR Signaling Pathway. Xue Chen, et al. Mol Ther. 2020 Mar 4;28(3):929-945. PMC7054734, F9
Text mining of the figure suggests these Homo sapiens genes: RPE, PTEN, MTOR

Caption: Schematic Diagram of the circNR3C1-Regulated Pathway in RPE CellsRed arrows indicate promotive function and green lines indicate suppressive function.
